Organism: Mus musculus
Source: PhosphoSitePlus regulatory sites

Modified sites with a known effect (7):
- Y245 phosphorylation: GPSSGQIyGPGPRGY | process: cell cycle regulation; cell motility, altered | PMID 18515860
- Y297 phosphorylation: YTSNQGRyYEPYYAA | process: cell cycle regulation; cell motility, altered | PMID 18515860
- Y298 phosphorylation: TSNQGRYyEPYYAAG | process: cell cycle regulation; cell motility, altered | PMID 18515860
- Y302 phosphorylation: GRYYEPYyAAGPSYG | process: cell cycle regulation; cell motility, altered | PMID 18515860
- Y318 phosphorylation: RSEGDTAyGQQVQPN | process: cell cycle regulation; cell motility, altered | PMID 18515860
- Y333 phosphorylation: TWKREAAyAPPASGN | process: cell cycle regulation; cell motility, altered | PMID 18515860
- Y403 phosphorylation: HLTKKMLyDMENPPA | process: cell cycle regulation; cell motility, altered | PMID 18515860

Protein: Lpp (LIM domain containing preferred translocation partner in lipoma)
Protein type: Adaptor/scaffold; Cytoskeletal; Motility/polarity/chemotaxis
UniProt: Q8BFW7
